MESDC1: innate immunity interactions
Curated in InnateDB. Organism: Homo sapiens.

MESDC1 interacts with ELAVL1 (physical association; MESDC1 rna). anti bait coimmunoprecipitation, epithelial cell, cervical cell line, PMID 19322201